# MAP4K2 (mitogen-activated protein kinase kinase kinase kinase 2)

Organism: Homo sapiens
Source: PhosphoSitePlus regulatory sites

Modified sites with a known effect (1):
- S170 phosphorylation: ASVAKRRsFIGTPYW | domain Pkinase | function: phosphorylation; enzymatic activity, induced | process: carcinogenesis, induced; autophagy, induced | note: induces LATS1 and LC3A phosphorylation,  drives autophagy through the RAB3GAP1/2-Rab18 pathway | PMID 37595580

Protein type: EC 2.7.11.1; KINASE; Kinase, protein; Motility/polarity/chemotaxis; Protein kinase, STE; Protein kinase, Ser/Thr (non-receptor)
UniProt: Q12851
